Glycogen metabolism: steps and enzymes across species

Class: Glycan biosynthesis. Curated in 7 organisms.

Members:
- Phosphorylase b kinase regulatory subunit alpha, skeletal muscle isoform, 4 proteins
- Phosphorylase b kinase regulatory subunit alpha, liver isoform, 4 proteins
- Phosphorylase b kinase regulatory subunit beta, 3 proteins
- Probable phosphorylase b kinase regulatory subunit alpha, 2 proteins
- Probable phosphorylase b kinase regulatory subunit beta, 1 protein
